AHI1: pathway-derived functional interactions
Reactome functional interaction network. Organism: Homo sapiens.

AHI1 acts on [catalysis] RAB8A.
AHI1 is acted on by [activation] SEPTIN2.
AHI1 is acted on by [expression control] E2F1, TCF7L2.
AHI1 is functionally linked, without direction, to [same complex, shared input] ACTR1A, AKAP9, ALMS1, C2CD3, CDK1, CDK5RAP2, CEP131, CEP135, CEP152, CEP162, CEP164, CEP192, CEP250, CEP290, CEP41, CEP43, CEP57, CEP63, CEP70, CEP72, CEP76, CEP78, CEP83, CEP89, CETN2, CKAP5, CLASP1, CNTRL, CPAP, CSNK1D, CSNK1E, DCTN1, DCTN2, DCTN3, DYNC1H1, DYNC1I2, DYNLL1, FBF1, HAUS1, HAUS2, HAUS3, HAUS4, HAUS5, HAUS6, HAUS7, HAUS8, HSP90AA1, IQCB1, KIF24, MAPRE1, MARK4, NDE1, NEDD1, NEK2, NINL, NPHP1, NPHP4, ODF2, OFD1, PAFAH1B1, PCM1, PCNT, PLK1, PLK4, PPP2R1A, PRKACA, PRKAR2B, RAB11A, RAB3IP, RPGRIP1L, SCLT1, SDCCAG8, SFI1, SSNA1, TTBK2, TUBA1A, TUBA4A, TUBB, TUBB4A, TUBB4B, TUBG1, YWHAE, YWHAG.
AHI1 is functionally linked, without direction, to [same complex] B9D1, B9D2, CC2D2A, MKS1, TCTN1, TCTN2, TCTN3, TMEM216, TMEM67.